Pathway figure: The aspartate pathway
Paper: On the origin and evolution of biosynthetic pathways: integrating microarray data with structure and organization of the Common Pathway genes. Marco Fondi, et al. BMC Bioinformatics. 2007;8(Suppl 1):S12-S12. PMC1885841, Figure 1
Candidate Homo sapiens genes, from OCR of the figure and alias matching: THRB, THRA, METTL2B, DBF4

Caption: The aspartate pathway. Genes marked in red (ask, asd, and hom) constitute the Common Pathway [1].
